Gene list: MANDAOKAR_ATMYB3_DIFF
Species: Arabidopsis thaliana
Database: PlantGSEA
Description: Showed similar expression pattern with atMYB3 by Gene Angler (Table S4 PubmedID:16805732)
Collection: Literature

Genes (155):
SUS1, AT2G44130, AT4G14930, AT5G47920, AIM1, UAH, UBC6, AT1G03520, IAA19, AT4G13790, NAC019, AT3G51250, JAZ10, RUP1, AT1G04970, SWEET4, AT1G76240, SPL12, BCDH BETA1, AT1G78110, PEX11E, KCS12, AT3G51130, IAA6, PP2-B15,
MYB21, AT5G10770, AT3G14380, UMAMIT20, AT2G25530, ABCG1, AT1G63840, AT1G26920, AT4G36790, COR47, AT5G23750, AT5G54870, AT5G59400, AT3G62650, CIPK18, AT3G10320, CIPK25, AT5G05280, HB-7, IAGLU, RD20, MDP40, CSLG1, FIB, AT1G02470,
AT3G01750, AT1G51210, AT3G22910, MYB57, SWEET14, AT2G44140, AT3G13130, AT1G35170, AT1G29490, AT1G12080, UPB1, HHP1, AT5G08750, AT2G45040, ATG13, AT5G50940, G18F, AT1G79520, AT2G39725, ARA1, MYB109, TPPD, KCO5, SK1, AT1G80960,
RGF6, ML2, MYB32, EXPA8, AT5G20120, CYP96A9, CYP715A1, AT3G01980, MYB6, CYP76C3, TPS14, MYB3, ACX2, AT1G26930, Phox4, AT2G01460, AT2G42900, AT2G38240, AT1G29195, AT3G55870, XYL4, AT2G28200, AT4G24380, AT1G55265, MYB108,
MLP168, AT1G47330, AAP4, AT5G48900, DGK5, AT1G22930, CKX2, AT4G16360, ACX4, AT4G12580, AT4G16670, AT2G27830, AT5G66590, AtS40-3, BETA-OHASE 1, PES1, AT1G25230, MYB24, JRG21, AT1G35180, AT3G55290, AT1G01770, AT1G28260, AT1G35190, AT5G67020,
SWEET13, AT3G26100, UMAMIT41, AAP5, AT1G75300, SWEET1, SIP3, AT3G14560, ERD10, AT2G17880, AT5G49130, GPAT5, SAUR9, AT1G23040, AT4G35110, AT4G33150, AT1G51440, SAC3A, AT5G38130, BPEp, TPS10, AT1G55270, UGT85A3, PSK5, SNRK2.7,
AT3G07700, D2HGDH, AT1G75290, MAPKKK18, AT3G55310
